A KEGG ortholog group

Functional classification
KEGG Orthology (KO) > Not Included in Pathway or Brite > Unclassified: metabolism > Enzymes with EC numbers

This ortholog is aspergillic acid hydroxylase.
KEGG ortholog K23633
Symbol: ASAB
EC: 1.-.-.-

References
Lebar MD et al. Identification and functional analysis of the aspergillic acid gene cluster in Aspergillus flavus. Fungal Genet Biol 116:14-23 (2018) PMID:29674152
